# ydiR to ydjA operon

Organism: Bacillus subtilis 168
Source: SubtiWiki

Genes in order:
1. ydiR
2. ydiS
3. ydjA
